MNXR204023: reaction in the MetaNetX namespace

Reaction: 5alpha-dihydrotestosterone 17-O-(beta-D-glucuronate) [side 1] = 5alpha-dihydrotestosterone 17-O-(beta-D-glucuronate) [side 2]
Mass and charge balanced. Transport between compartments.
Compounds:
- 5alpha-dihydrotestosterone 17-O-(beta-D-glucuronate) (MNXM488079; chebi:136914), C25H37O8, charge -1, SMILES C[C@]12CCC(=O)C[C@@H]1CC[C@@H]1[C@@H]2CC[C@]2(C)[C@@H](O[C@@H]3O[C@H](C(=O)[O-])[C@@H](O)[C@H](O)[C@H]3O)CC[C@@H]12

The same reaction in each source database:
- VMH 5ADTSTSTERONEGLCtr: 5alpha-Dihydrotestosterone glucuronide [cytosol] => 5alpha-Dihydrotestosterone glucuronide [endoplasmic reticulum]
